Effect of HBsAg on NFKB pathway
New Insights into the Role of NF-κB in Hepatitis B Virus Infection. Shana Halemubieke, et al. Int J Biol Sci. 2026;22(5). PMC12965250, F2

The effect of HBsAg on NF-κB pathway. a. LHBs, MHBs and MHBst activates NF-κB through PKC/c-Raf-1/MEK axis; b. HBsAg promotes NF-κB nuclear translocation to induce LINC00665, contributing to hepatocarcinogenesis; c. HBsAg/β2GPI activates NF-κB via TLR4/MyD88/IκBα axis; d. HBsAg promotes GP73 expression to repress NF-κB gene expression; e. HBsAg interacts with TAK1 and TAB2 complex to suppress the NF-κB signaling pathway by inhibiting the phosphorylation of TAK1 and promoting autophagic degradation of the complex

Possible Homo sapiens genes, matched automatically to the figure's text: TLR4, MYD88, TAB2, RELB
Possible Mus musculus genes, matched automatically to the figure's text: Tlr4, Myd88, Tab2, Relb
